Complex: 19S proteasome regulatory complex
Organism: Saccharomyces cerevisiae S288C
Complex Portal accession: CPX-26739
Also called: 19S Proteasome Regulatory Particle
Assembly: Hetero 19-mer

Functions as a proteasome regulator when bound to the barrel-shaped 20S Proteasome (CPX-26740) to form the 26S Proteasome (CPX-2262). Recognises and deubiquitinates substrates as they enter the 20S catalytic core, thereby enabling protein degradation and maintaining cellular protein homeostasis.

Properties: Subdivided into two subcomplexes, the lid and the base; the base associates with the alpha-rings of the 20S catalytic core while the lid forms the distal end of the regulatory particle. The lid is composed of nine non-ATPase subunits (RPN3, RPN5-RPN9, RPN11-RPN12, and SEM1), and the base, a ring of six different AAA+ family ATPases (RPT1-RPT6), and four non-ATPase subunits, RPN1, RPN2, RPN10, and RPN13. The main activity of the lid is driven by RPN11, a specialized isopeptidase that tightly links substrate deubiquitination to their degradation. RPN10 and additional ubiquitin receptor proteins that reversibly associate with the proteasome, such as RAD23 (P32628) and DSK2 (P48510), deliver the ubiquitinated protein to the proteasome.

Gene Ontology: proteasome accessory complex (GO:0022624); deubiquitinase activity (GO:0101005); proteasome regulatory particle (GO:0005838); regulation of proteasomal protein catabolic process (GO:0061136)

Components:
RPN13 (26S proteasome regulatory subunit RPN13, UniProt O13563), 1 copy
SEM1 (26S proteasome complex subunit SEM1, UniProt O94742), 1 copy
RPN12 (26S proteasome regulatory subunit RPN12, UniProt P32496), 1 copy
RPN2 (26S proteasome regulatory subunit RPN2, UniProt P32565), 1 copy
RPT5 (26S proteasome regulatory subunit 6A, UniProt P33297), 1 copy
RPT3 (26S proteasome regulatory subunit 6B homolog, UniProt P33298), 1 copy
RPT1 (26S proteasome regulatory subunit 7 homolog, UniProt P33299), 1 copy
RPN1 (26S proteasome regulatory subunit RPN1, UniProt P38764), 1 copy
RPN10 (26S proteasome regulatory subunit RPN10, UniProt P38886), 1 copy
RPN3 (26S proteasome regulatory subunit RPN3, UniProt P40016), 1 copy
RPT2 (26S proteasome regulatory subunit 4 homolog, UniProt P40327), 1 copy
RPN11 (Ubiquitin C-terminal hydrolase RPN11, UniProt P43588), 1 copy
RPT4 (26S proteasome subunit RPT4, UniProt P53549), 1 copy
RPT6 (26S proteasome regulatory subunit 8 homolog, UniProt Q01939), 1 copy
RPN9 (26S proteasome regulatory subunit RPN9, UniProt Q04062), 1 copy
RPN7 (26S proteasome regulatory subunit RPN7, UniProt Q06103), 1 copy
RPN8 (26S proteasome regulatory subunit RPN8, UniProt Q08723), 1 copy
RPN5 (26S proteasome regulatory subunit RPN5, UniProt Q12250), 1 copy
RPN6 (26S proteasome regulatory subunit RPN6, UniProt Q12377), 1 copy

EC: 3.4.19.12
Evidence: biological system reconstruction evidence based on inference from background scientific knowledge used in manual assertion (ECO:0005547)
References: PMID 22550050, PMID 12504901, PMID 16869714, PMID 22187461